Candidate Homo sapiens genes, from OCR of the figure and alias matching: CIT, COMP, TFF1, PROC, REG4, HAAO

Caption: (A and B). Mechanistic model of Inflammation (A) before and (B) after exercise.A. Before exercise, plasma levels of TAGs, DAGs, and HTRA1 were elevated in ME/CFS; levels of SELL, CDH5, CD93, ADGRD1, CLEC3B, and COMP were lower. Elevated levels of TAGs and DAGs reflect inflammation. Reduced levels of SELL, CD93, ADGRD1, CSF1, KDR and CDH5 result in impaired recruitment of immune cells to tissues. Reduced levels of CLEC3B and COMP, as well as elevated levels of HTRA1, may disrupt ECM homeostasis.B. After exercise, plasma levels of TAGs, DAGs, HTRA1, and CDH1 were elevated in ME/CFS; levels of SELL, ADGRD1, CLEC3B, and COMP were reduced. Levels of IL-6, BMP1, and WNT5A were elevated in long duration (>3 years) ME/CFS. Elevated levels of CDH1 and BMP1 reflect impairments in leukocyte adhesion and ECM homeostasis. Elevated levels of BATF3 and proC reflect altered immune cells recruitment and activation. Elevated levels of WNT5A reflect activation of non-canonical WNT signaling, leading to adipogenesis and inflammation.ADGRD1, G-protein coupled receptor D1; BATF3, basic leucine zipper transcriptional factor ATF-like 3; BMP1, bone morphogenetic protein 1; CDH1, cadherin-1; CDH5, Cadherin-5/VE-cadherin; CLEC3B, tetranectin; COMP, cartilage oligomeric matrix protein; CSF1, colony stimulating factor 1; DAG, diglyceride; ERVV1, endogenous retrovirus group V member 1; HTRA1, high-temperature requirement serine protease A1; KDR, kinase insert domain receptor; LRP8, low-density lipoprotein receptor-related protein 8; proC, Protein C; SELL, L-selectin; TAG, triglyceride; WNT5A, wingless-type MMTV integration site family, member 5A.(C and D). Abnormalities in energy and lipid metabolism (C) before and (D) after exercise.C. Before exercise, plasma levels of TAGs and DAGs were elevated in ME/CFS; ratios of ORN:CIT, and ARG: CIT, were elevated; levels of 12,13-diHOME were reduced. Levels of CIT were reduced in long duration ME/CFS. Reduced level of CIT, together with elevated ORN:CIT ratios, reflect impairments in urea cycle, leading to improper detoxification and inflammation.D. After exercise, plasma levels of citric acid increased in ME/CFS but decreased in HC; levels of CAR were reduced; ratios of ORN:CIT and ARG:CIT were decreased. Plasma levels of ASP increased in long duration ME/CFS. Increased levels of citrate reflect TCA cycle impairment, increased fatty acid synthesis, and inflammation. Decreased ratios of ORN:CIT and ARG:CIT, together with increased levels of ASP reflect impairments in urea cycle possibly due to reduced activity of CIT transporters or of enzymes for urea cycle intermediates. Increased levels of 12,13-diHOME and reduced levels of CAR reflect decreased flux of β-oxidation, further accumulating TAGs and DAGs.ARG, arginine; ASP, aspartic acid; CIT, citrulline; CAR, carnitine; DAG, diglyceride; diHOME, dihydroxyoctadecenoic acid; ORN, ornithine; TAG, triglyceride.(E and F). Abnormalities in gut microbiome and TRP metabolism (E) before and (F) after exercise.E. Before exercise, plasma levels of TFF1 and ILA were reduced in ME/CFS; levels of GA were elevated; ratios of KYN:TRP were reduced, ratios of KYNA:KYN were elevated. Plasma levels of CIT were reduced in long duration ME/CFS. Reduced levels of ILA and leucate reflect dysbiosis and enhanced inflammation in the gut. Elevated levels of GA reflect deconjugation of xenobiotic metabolites, leading to inflammation.F. After exercise, plasma levels of PPA and GA were elevated in ME/CFS; ratios of KYN:TRP were increased while ratios of KYNA:KYN were decreased. Plasma levels of REG4 were elevated in long duration ME/CFS. Increased ratios of KYN:TRP and increased plasma levels of 3-MA reflect activation of KYN pathway, diverting the TRP metabolism from serotonin pathway, leading to reduced serotonin production and cognitive dysfunction. Elevated levels of PPA reflect dysbiosis, leading to mitochondrial dysfunction and, potentially, neuroinflammation. Elevated levels of REG4 reflect compromised regeneration of gut lining, leading to impaired gut barrier function.CIT, citrulline; GA, glucuronic acid; HAAO, 3-hydroxyanthranilate 3,4-dioxygenase; IAA, Indole-3-acetic acid; ILA, indole-3-lactate/indole lactic acid; IPPA, indole-3-propionic acid; IPYA, indole-3-pyruvic acid; KYN, kynurenine; KYNA, kynurenic acid; PPA, propionic acid; QA, quinolinic acid; REG4, regenerating islet-derived 4; TRP, tryptophan; TFF1, Trefoil Factor 1; 3-HAA, 3-hydroxyanthranilic acid; 3-HK, 3-hydroxykynurenine; 3MA- 3-methoxy anthranilate; 5-HT, 5-hydroxytryptamine
Paper: Heightened innate immunity may trigger chronic inflammation, fatigue and post-exertional malaise in ME/CFS. Xiaoyu Che, et al. medRxiv. 2025 Jul 24;3(NA). PMC12330418, F4
Pathway figure: Mechanisms for inflammation, fatigue, and PEM
